flumetralin
Homo sapiens, Comparative Toxicogenomics Database, MeSH C000617134

Flumetralin results in increased expression of mRNA:
- NRF1, TFF1 (PMID 33352482)

Interactions in context:
- flumetralin inhibits the reaction [[6-fluorotestosterone co-treated with Norgestrel] binds to and results in increased activity of AR protein] (PMID 33049310)
- flumetralin binds to and results in increased activity of ESR1 protein (PMID 33049310)
- flumetralin binds to and results in increased activity of NR1I2 protein (PMID 33049310)
- flumetralin binds to and results in increased activity of THRA protein (PMID 33049310)
- flumetralin binds to and results in increased activity of THRB protein (PMID 33049310)
